Curated chemical-gene interactions, Comparative Toxicogenomics Database
Organism: Rattus norvegicus

The compound results in increased activity of protein:
- Casp3, Casp9 (PMID 11880503)

The compound affects the localization of protein:
- Cycs (PMID 11880503)

Interactions in context:
- [acetyl-aspartyl-glutamyl-valyl-aspartal results in decreased activity of CASP3 protein] inhibits the reaction [the compound results in increased cleavage of and results in increased activity of PRKCD protein] (PMID 11880503)
- [benzoylcarbonyl-aspartyl-glutamyl-valyl-aspartyl-fluoromethyl ketone results in decreased activity of CASP3 protein] inhibits the reaction [the compound results in increased cleavage of and results in increased activity of PRKCD protein] (PMID 11880503)
- CASP3 protein affects the susceptibility to the compound (PMID 11880503)
- CASP3 protein promotes the reaction [the compound results in increased cleavage of and results in increased activity of PRKCD protein] (PMID 11880503)
- [CASP3 protein results in increased cleavage of PRKCD protein] which results in increased susceptibility to the compound (PMID 11880503)
- rottlerin inhibits the reaction [the compound results in increased activity of CASP3 protein] (PMID 11880503)
- the compound results in increased cleavage of and results in increased activity of PRKCD protein (PMID 11880503, 15681813)
- acetyl-aspartyl-glutamyl-valyl-aspartal inhibits the reaction [the compound results in increased cleavage of and results in increased activity of PRKCD protein] (PMID 11880503)
- benzoylcarbonyl-aspartyl-glutamyl-valyl-aspartyl-fluoromethyl ketone inhibits the reaction [the compound results in increased cleavage of and results in increased activity of PRKCD protein] (PMID 11880503, 15681813)
- PRKCD protein affects the susceptibility to the compound (PMID 11880503, 15681813)
- rottlerin inhibits the reaction [the compound results in increased cleavage of and results in increased activity of PRKCD protein] (PMID 11880503)
- [rottlerin results in decreased activity of PRKCD protein] which results in decreased susceptibility to the compound (PMID 15681813)

Compound: 2-methylcyclopentadienyl manganese tricarbonyl (MeSH C009907)
